iAM_Pc455: Terpenoid backbone biosynthesis
Organism: Plasmodium cynomolgi strain B
2 reactions and 1 gene.
The model file names no subsystems; reactions are grouped by the subsystem or pathway that their identifiers have in BiGG, VMH, KEGG or MetaCyc, so a group may be only a fragment of its pathway.

1. Geranylgeranyltranstransferase (GGTT), EC 2.5.1.81
   Geranylgeranyl diphosphate + Isopentenyl diphosphate => All trans Pentaprenyl diphosphate + Diphosphate  (cytosol)
   Genes: PCYB_042740

2. Trans pentaprenyltranstransferase (PPTT), EC 2.5.1.-
   Isopentenyl diphosphate + All trans Pentaprenyl diphosphate => All trans Hexaprenyl diphosphate + Diphosphate  (cytosol)
   Genes: PCYB_042740